ATRA-dependent regulation of genes belonging to the NOTCH pathway in SKBR3 cells
All-trans-retinoic Acid Modulates the Plasticity and Inhibits the Motility of Breast Cancer Cells. Adriana Zanetti, et al. J Biol Chem. 2015 Jul 17;290(29):17690-17709. PMC4505019, F10

ATRA-dependent regulation of genes belonging to the NOTCH pathway in SKBR3 cells. Schematic diagram of the genes belonging to the NOTCH signal transduction pathway (MetacoreTM). The genes up- and down-regulated by ATRA in SKBR3 cells treated with the retinoid for 12 and 48 h () are indicated with blue (down-regulation) and red (up-regulation) solid circles. Genes whose expression is significantly modified by ATRA in the same direction at both 12 and 48 h are marked by a surrounding open red or open blue circle.
